Possible Homo sapiens genes, matched automatically to the figure's text: CISH, TYRP1, CDH3, ENPP1, ALKBH3, PCAT1, KAT2B

Caption: The delineated phase II of the vanillin catabolic pathway. Protocatechuate could be metabolized either directly into TCA cycle intermediates or through catechol mediated ortho ring cleavage.
Paper: Catabolic Machinery of the Human Gut Microbes Bestow Resilience Against Vanillin Antimicrobial Nature. Monika Yadav, et al. Front Microbiol. 2020;11:588545. PMC7605359, F3
Pathway figure: Delineated phase II of the vanillin catabolic pathway
